# jeb
Organism: Drosophila melanogaster

Receptors in cell-cell communication lists:
- Alk: listed by FlyPhoneDB, FlyPhoneDB2; other; high rank; annotation